Cacodylic Acid (part 5 of 5)
Mus musculus, Comparative Toxicogenomics Database, MeSH D002101

- [sodium arsenate co-treated with sodium arsenite co-treated with monomethylarsonic acid co-treated with Cacodylic Acid] results in increased expression of SLC28A2 mRNA (PMID 34876320)
- [sodium arsenate co-treated with sodium arsenite co-treated with monomethylarsonic acid co-treated with Cacodylic Acid] results in increased expression of SLC28A3 mRNA (PMID 34876320)
- [sodium arsenate co-treated with sodium arsenite co-treated with monomethylarsonic acid co-treated with Cacodylic Acid] results in increased expression of SLC29A4 mRNA (PMID 34876320)
- [sodium arsenate co-treated with sodium arsenite co-treated with monomethylarsonic acid co-treated with Cacodylic Acid] results in decreased expression of SLC2A4RG-PS mRNA (PMID 34876320)
- [sodium arsenate co-treated with sodium arsenite co-treated with monomethylarsonic acid co-treated with Cacodylic Acid] results in increased expression of SLC2A5 mRNA (PMID 34876320)
- [sodium arsenate co-treated with sodium arsenite co-treated with monomethylarsonic acid co-treated with Cacodylic Acid] results in decreased expression of SLC34A2 mRNA (PMID 34876320)
- [sodium arsenate co-treated with sodium arsenite co-treated with monomethylarsonic acid co-treated with Cacodylic Acid] results in increased expression of SLC38A3 mRNA (PMID 34876320)
- [sodium arsenate co-treated with sodium arsenite co-treated with monomethylarsonic acid co-treated with Cacodylic Acid] results in decreased expression of SLC38A8 mRNA (PMID 34876320)
- [sodium arsenate co-treated with sodium arsenite co-treated with monomethylarsonic acid co-treated with Cacodylic Acid] results in decreased expression of SLC39A2 mRNA (PMID 34876320)
- [sodium arsenate co-treated with sodium arsenite co-treated with monomethylarsonic acid co-treated with Cacodylic Acid] results in increased expression of SLC41A3 mRNA (PMID 34876320)
- [sodium arsenate co-treated with sodium arsenite co-treated with monomethylarsonic acid co-treated with Cacodylic Acid] results in decreased expression of SLC5A3 mRNA (PMID 34876320)
- [sodium arsenate co-treated with sodium arsenite co-treated with monomethylarsonic acid co-treated with Cacodylic Acid] results in increased expression of SLC5A9 mRNA (PMID 34876320)
- [sodium arsenate co-treated with sodium arsenite co-treated with monomethylarsonic acid co-treated with Cacodylic Acid] results in decreased expression of SLC6A18 mRNA (PMID 34876320)
- [sodium arsenate co-treated with sodium arsenite co-treated with monomethylarsonic acid co-treated with Cacodylic Acid] results in increased expression of SLC6A20A mRNA (PMID 34876320)
- [sodium arsenate co-treated with sodium arsenite co-treated with monomethylarsonic acid co-treated with Cacodylic Acid] results in increased expression of SLC7A9 mRNA (PMID 34876320)
- [sodium arsenate co-treated with sodium arsenite co-treated with monomethylarsonic acid co-treated with Cacodylic Acid] results in increased expression of SLC8A3 mRNA (PMID 34876320)
- [sodium arsenate co-treated with sodium arsenite co-treated with monomethylarsonic acid co-treated with Cacodylic Acid] results in decreased expression of SLC9A3 mRNA (PMID 34876320)
- [sodium arsenate co-treated with sodium arsenite co-treated with monomethylarsonic acid co-treated with Cacodylic Acid] results in increased expression of SLCO5A1 mRNA (PMID 34876320)
- [sodium arsenate co-treated with sodium arsenite co-treated with monomethylarsonic acid co-treated with Cacodylic Acid] results in increased expression of SLFN8 mRNA (PMID 34876320)
- [sodium arsenate co-treated with sodium arsenite co-treated with monomethylarsonic acid co-treated with Cacodylic Acid] results in increased expression of SNN mRNA (PMID 34876320)
- [sodium arsenate co-treated with sodium arsenite co-treated with monomethylarsonic acid co-treated with Cacodylic Acid] results in increased expression of SOAT2 mRNA (PMID 34876320)
- [sodium arsenate co-treated with sodium arsenite co-treated with monomethylarsonic acid co-treated with Cacodylic Acid] results in increased expression of SOX1OT mRNA (PMID 34876320)
- [sodium arsenate co-treated with sodium arsenite co-treated with monomethylarsonic acid co-treated with Cacodylic Acid] results in increased expression of SP140 mRNA (PMID 34876320)
- [sodium arsenate co-treated with sodium arsenite co-treated with monomethylarsonic acid co-treated with Cacodylic Acid] results in decreased expression of SPAG1 mRNA (PMID 34876320)
- [sodium arsenate co-treated with sodium arsenite co-treated with monomethylarsonic acid co-treated with Cacodylic Acid] results in increased expression of SPATA6L mRNA (PMID 34876320)
- [sodium arsenate co-treated with sodium arsenite co-treated with monomethylarsonic acid co-treated with Cacodylic Acid] results in decreased expression of SPATS1 mRNA (PMID 34876320)
- [sodium arsenate co-treated with sodium arsenite co-treated with monomethylarsonic acid co-treated with Cacodylic Acid] results in decreased expression of SPRR1A mRNA (PMID 34876320)
- [sodium arsenate co-treated with sodium arsenite co-treated with monomethylarsonic acid co-treated with Cacodylic Acid] results in decreased expression of SPRR2A3 mRNA (PMID 34876320)
- [sodium arsenate co-treated with sodium arsenite co-treated with monomethylarsonic acid co-treated with Cacodylic Acid] results in decreased expression of SPRR2H mRNA (PMID 34876320)
- [sodium arsenate co-treated with sodium arsenite co-treated with monomethylarsonic acid co-treated with Cacodylic Acid] results in decreased expression of SPRY4 mRNA (PMID 34876320)
- [sodium arsenate co-treated with sodium arsenite co-treated with monomethylarsonic acid co-treated with Cacodylic Acid] results in decreased expression of SPTSSB mRNA (PMID 34876320)
- [sodium arsenate co-treated with sodium arsenite co-treated with monomethylarsonic acid co-treated with Cacodylic Acid] results in increased expression of SQLE mRNA (PMID 34876320)
- [sodium arsenate co-treated with sodium arsenite co-treated with monomethylarsonic acid co-treated with Cacodylic Acid] results in increased expression of SREBF2 mRNA (PMID 34876320)
- [sodium arsenate co-treated with sodium arsenite co-treated with monomethylarsonic acid co-treated with Cacodylic Acid] results in increased expression of SRPK3 mRNA (PMID 34876320)
- [sodium arsenate co-treated with sodium arsenite co-treated with monomethylarsonic acid co-treated with Cacodylic Acid] results in increased expression of ST3GAL4 mRNA (PMID 34876320)
- [sodium arsenate co-treated with sodium arsenite co-treated with monomethylarsonic acid co-treated with Cacodylic Acid] results in increased expression of ST6GALNAC3 mRNA (PMID 34876320)
- [sodium arsenate co-treated with sodium arsenite co-treated with monomethylarsonic acid co-treated with Cacodylic Acid] results in increased expression of ST8SIA4 mRNA (PMID 34876320)
- [sodium arsenate co-treated with sodium arsenite co-treated with monomethylarsonic acid co-treated with Cacodylic Acid] results in increased expression of ST8SIA6 mRNA (PMID 34876320)
- [sodium arsenate co-treated with sodium arsenite co-treated with monomethylarsonic acid co-treated with Cacodylic Acid] results in increased expression of STAP1 mRNA (PMID 34876320)
- [sodium arsenate co-treated with sodium arsenite co-treated with monomethylarsonic acid co-treated with Cacodylic Acid] results in increased expression of SUSD3 mRNA (PMID 34876320)
- [sodium arsenate co-treated with sodium arsenite co-treated with monomethylarsonic acid co-treated with Cacodylic Acid] results in increased expression of SYCP2 mRNA (PMID 34876320)
- [sodium arsenate co-treated with sodium arsenite co-treated with monomethylarsonic acid co-treated with Cacodylic Acid] results in increased expression of SYNA mRNA (PMID 34876320)
- [sodium arsenate co-treated with sodium arsenite co-treated with monomethylarsonic acid co-treated with Cacodylic Acid] results in decreased expression of SYT5 mRNA (PMID 34876320)
- [sodium arsenate co-treated with sodium arsenite co-treated with monomethylarsonic acid co-treated with Cacodylic Acid] results in increased expression of SYT8 mRNA (PMID 34876320)
- [sodium arsenate co-treated with sodium arsenite co-treated with monomethylarsonic acid co-treated with Cacodylic Acid] results in increased expression of TBC1D10C mRNA (PMID 34876320)
- [sodium arsenate co-treated with sodium arsenite co-treated with monomethylarsonic acid co-treated with Cacodylic Acid] results in increased expression of TBX3OS1 mRNA (PMID 34876320)
- [sodium arsenate co-treated with sodium arsenite co-treated with monomethylarsonic acid co-treated with Cacodylic Acid] results in increased expression of TCF23 mRNA (PMID 34876320)
- [sodium arsenate co-treated with sodium arsenite co-treated with monomethylarsonic acid co-treated with Cacodylic Acid] results in decreased expression of TCF24 mRNA (PMID 34876320)
- [sodium arsenate co-treated with sodium arsenite co-treated with monomethylarsonic acid co-treated with Cacodylic Acid] results in decreased expression of TCP10A mRNA (PMID 34876320)
- [sodium arsenate co-treated with sodium arsenite co-treated with monomethylarsonic acid co-treated with Cacodylic Acid] results in decreased expression of TENT5B mRNA (PMID 34876320)
- [sodium arsenate co-treated with sodium arsenite co-treated with monomethylarsonic acid co-treated with Cacodylic Acid] results in increased expression of TESPA1 mRNA (PMID 34876320)
- [sodium arsenate co-treated with sodium arsenite co-treated with monomethylarsonic acid co-treated with Cacodylic Acid] results in decreased expression of TEX19.1 mRNA (PMID 34876320)
- [sodium arsenate co-treated with sodium arsenite co-treated with monomethylarsonic acid co-treated with Cacodylic Acid] results in decreased expression of TGM7 mRNA (PMID 34876320)
- [sodium arsenate co-treated with sodium arsenite co-treated with monomethylarsonic acid co-treated with Cacodylic Acid] results in increased expression of THEMIS mRNA (PMID 34876320)
- [sodium arsenate co-treated with sodium arsenite co-treated with monomethylarsonic acid co-treated with Cacodylic Acid] results in decreased expression of TIFA mRNA (PMID 34876320)
- [sodium arsenate co-treated with sodium arsenite co-treated with monomethylarsonic acid co-treated with Cacodylic Acid] results in decreased expression of TLR8 mRNA (PMID 34876320)
- [sodium arsenate co-treated with sodium arsenite co-treated with monomethylarsonic acid co-treated with Cacodylic Acid] results in increased expression of TLR9 mRNA (PMID 34876320)
- [sodium arsenate co-treated with sodium arsenite co-treated with monomethylarsonic acid co-treated with Cacodylic Acid] results in decreased expression of TM4SF20 mRNA (PMID 34876320)
- [sodium arsenate co-treated with sodium arsenite co-treated with monomethylarsonic acid co-treated with Cacodylic Acid] results in decreased expression of TMED6 mRNA (PMID 34876320)
- [sodium arsenate co-treated with sodium arsenite co-treated with monomethylarsonic acid co-treated with Cacodylic Acid] results in decreased expression of TMEM140 mRNA (PMID 34876320)
- [sodium arsenate co-treated with sodium arsenite co-treated with monomethylarsonic acid co-treated with Cacodylic Acid] results in increased expression of TMEM156 mRNA (PMID 34876320)
- [sodium arsenate co-treated with sodium arsenite co-treated with monomethylarsonic acid co-treated with Cacodylic Acid] results in increased expression of TMEM17 mRNA (PMID 34876320)
- [sodium arsenate co-treated with sodium arsenite co-treated with monomethylarsonic acid co-treated with Cacodylic Acid] results in increased expression of TMEM266 mRNA (PMID 34876320)
- [sodium arsenate co-treated with sodium arsenite co-treated with monomethylarsonic acid co-treated with Cacodylic Acid] results in increased expression of TMEM71 mRNA (PMID 34876320)
- [sodium arsenate co-treated with sodium arsenite co-treated with monomethylarsonic acid co-treated with Cacodylic Acid] results in increased expression of TNFRSF13B mRNA (PMID 34876320)
- [sodium arsenate co-treated with sodium arsenite co-treated with monomethylarsonic acid co-treated with Cacodylic Acid] results in increased expression of TNFRSF13C mRNA (PMID 34876320)
- [sodium arsenate co-treated with sodium arsenite co-treated with monomethylarsonic acid co-treated with Cacodylic Acid] results in decreased expression of TNFRSF25 mRNA (PMID 34876320)
- [sodium arsenate co-treated with sodium arsenite co-treated with monomethylarsonic acid co-treated with Cacodylic Acid] results in increased expression of TNFSF11 mRNA (PMID 34876320)
- [sodium arsenate co-treated with sodium arsenite co-treated with monomethylarsonic acid co-treated with Cacodylic Acid] results in increased expression of TNFSF8 mRNA (PMID 34876320)
- [sodium arsenate co-treated with sodium arsenite co-treated with monomethylarsonic acid co-treated with Cacodylic Acid] results in increased expression of TNNI2 mRNA (PMID 34876320)
- [sodium arsenate co-treated with sodium arsenite co-treated with monomethylarsonic acid co-treated with Cacodylic Acid] results in increased expression of TNNT3 mRNA (PMID 34876320)
- [sodium arsenate co-treated with sodium arsenite co-treated with monomethylarsonic acid co-treated with Cacodylic Acid] results in decreased expression of TPPP mRNA (PMID 34876320)
- [sodium arsenate co-treated with sodium arsenite co-treated with monomethylarsonic acid co-treated with Cacodylic Acid] results in decreased expression of TRA2A mRNA (PMID 34876320)
- [sodium arsenate co-treated with sodium arsenite co-treated with monomethylarsonic acid co-treated with Cacodylic Acid] results in increased expression of TRAF1 mRNA (PMID 34876320)
- [sodium arsenate co-treated with sodium arsenite co-treated with monomethylarsonic acid co-treated with Cacodylic Acid] results in increased expression of TRAF3IP3 mRNA (PMID 34876320)
- [sodium arsenate co-treated with sodium arsenite co-treated with monomethylarsonic acid co-treated with Cacodylic Acid] results in increased expression of TRANK1 mRNA (PMID 34876320)
- [sodium arsenate co-treated with sodium arsenite co-treated with monomethylarsonic acid co-treated with Cacodylic Acid] results in decreased expression of TRAT1 mRNA (PMID 34876320)
- [sodium arsenate co-treated with sodium arsenite co-treated with monomethylarsonic acid co-treated with Cacodylic Acid] results in increased expression of TRBC1 mRNA (PMID 34876320)
- [sodium arsenate co-treated with sodium arsenite co-treated with monomethylarsonic acid co-treated with Cacodylic Acid] results in increased expression of TRIM30B mRNA (PMID 34876320)
- [sodium arsenate co-treated with sodium arsenite co-treated with monomethylarsonic acid co-treated with Cacodylic Acid] results in decreased expression of TRIM6 mRNA (PMID 34876320)
- [sodium arsenate co-treated with sodium arsenite co-treated with monomethylarsonic acid co-treated with Cacodylic Acid] results in decreased expression of TRMT112-PS1 mRNA (PMID 34876320)
- [sodium arsenate co-treated with sodium arsenite co-treated with monomethylarsonic acid co-treated with Cacodylic Acid] results in increased expression of TRPC3 mRNA (PMID 34876320)
- [sodium arsenate co-treated with sodium arsenite co-treated with monomethylarsonic acid co-treated with Cacodylic Acid] results in increased expression of TRPV3 mRNA (PMID 34876320)
- [sodium arsenate co-treated with sodium arsenite co-treated with monomethylarsonic acid co-treated with Cacodylic Acid] results in increased expression of TRPV6 mRNA (PMID 34876320)
- [sodium arsenate co-treated with sodium arsenite co-treated with monomethylarsonic acid co-treated with Cacodylic Acid] results in increased expression of TSPAN32 mRNA (PMID 34876320)
- [sodium arsenate co-treated with sodium arsenite co-treated with monomethylarsonic acid co-treated with Cacodylic Acid] results in decreased expression of TTC41 mRNA (PMID 34876320)
- [sodium arsenate co-treated with sodium arsenite co-treated with monomethylarsonic acid co-treated with Cacodylic Acid] results in decreased expression of TTLL2 mRNA (PMID 34876320)
- [sodium arsenate co-treated with sodium arsenite co-treated with monomethylarsonic acid co-treated with Cacodylic Acid] results in decreased expression of TTLL3 mRNA (PMID 34876320)
- [sodium arsenate co-treated with sodium arsenite co-treated with monomethylarsonic acid co-treated with Cacodylic Acid] results in increased expression of TTLL9 mRNA (PMID 34876320)
- [sodium arsenate co-treated with sodium arsenite co-treated with monomethylarsonic acid co-treated with Cacodylic Acid] results in increased expression of TTYH3 mRNA (PMID 34876320)
- [sodium arsenate co-treated with sodium arsenite co-treated with monomethylarsonic acid co-treated with Cacodylic Acid] results in increased expression of TXK mRNA (PMID 34876320)
- [sodium arsenate co-treated with sodium arsenite co-treated with monomethylarsonic acid co-treated with Cacodylic Acid] results in increased expression of UCP2 mRNA (PMID 34876320)
- [sodium arsenate co-treated with sodium arsenite co-treated with monomethylarsonic acid co-treated with Cacodylic Acid] results in increased expression of UGT1A2 mRNA (PMID 34876320)
- [sodium arsenate co-treated with sodium arsenite co-treated with monomethylarsonic acid co-treated with Cacodylic Acid] results in increased expression of UGT1A5 mRNA (PMID 34876320)
- [sodium arsenate co-treated with sodium arsenite co-treated with monomethylarsonic acid co-treated with Cacodylic Acid] results in increased expression of ULBP1 mRNA (PMID 34876320)
- [sodium arsenate co-treated with sodium arsenite co-treated with monomethylarsonic acid co-treated with Cacodylic Acid] results in increased expression of VCAM1 mRNA (PMID 34876320)
- [sodium arsenate co-treated with sodium arsenite co-treated with monomethylarsonic acid co-treated with Cacodylic Acid] results in decreased expression of VEGFA mRNA (PMID 34876320)
- [sodium arsenate co-treated with sodium arsenite co-treated with monomethylarsonic acid co-treated with Cacodylic Acid] results in decreased expression of VMN1R91 mRNA (PMID 34876320)
- [sodium arsenate co-treated with sodium arsenite co-treated with monomethylarsonic acid co-treated with Cacodylic Acid] results in decreased expression of VNN1 mRNA (PMID 34876320)
- [sodium arsenate co-treated with sodium arsenite co-treated with monomethylarsonic acid co-treated with Cacodylic Acid] results in increased expression of VPREB3 mRNA (PMID 34876320)
- [sodium arsenate co-treated with sodium arsenite co-treated with monomethylarsonic acid co-treated with Cacodylic Acid] results in decreased expression of VPS25 mRNA (PMID 34876320)
- [sodium arsenate co-treated with sodium arsenite co-treated with monomethylarsonic acid co-treated with Cacodylic Acid] results in increased expression of WAS mRNA (PMID 34876320)
- [sodium arsenate co-treated with sodium arsenite co-treated with monomethylarsonic acid co-treated with Cacodylic Acid] results in increased expression of WDFY4 mRNA (PMID 34876320)
- [sodium arsenate co-treated with sodium arsenite co-treated with monomethylarsonic acid co-treated with Cacodylic Acid] results in increased expression of WDR31 mRNA (PMID 34876320)
- [sodium arsenate co-treated with sodium arsenite co-treated with monomethylarsonic acid co-treated with Cacodylic Acid] results in decreased expression of WDR54 mRNA (PMID 34876320)
- [sodium arsenate co-treated with sodium arsenite co-treated with monomethylarsonic acid co-treated with Cacodylic Acid] results in decreased expression of XKR8 mRNA (PMID 34876320)
- [sodium arsenate co-treated with sodium arsenite co-treated with monomethylarsonic acid co-treated with Cacodylic Acid] results in increased expression of XLR4C mRNA (PMID 34876320)
- [sodium arsenate co-treated with sodium arsenite co-treated with monomethylarsonic acid co-treated with Cacodylic Acid] results in increased expression of XPNPEP2 mRNA (PMID 34876320)
- [sodium arsenate co-treated with sodium arsenite co-treated with monomethylarsonic acid co-treated with Cacodylic Acid] results in increased expression of ZAP70 mRNA (PMID 34876320)
- [sodium arsenate co-treated with sodium arsenite co-treated with monomethylarsonic acid co-treated with Cacodylic Acid] results in decreased expression of ZBTB16 mRNA (PMID 34876320)
- [sodium arsenate co-treated with sodium arsenite co-treated with monomethylarsonic acid co-treated with Cacodylic Acid] results in decreased expression of ZBTB40 mRNA (PMID 34876320)
- [sodium arsenate co-treated with sodium arsenite co-treated with monomethylarsonic acid co-treated with Cacodylic Acid] results in increased expression of ZC3H6 mRNA (PMID 34876320)
- [sodium arsenate co-treated with sodium arsenite co-treated with monomethylarsonic acid co-treated with Cacodylic Acid] results in increased expression of ZDHHC19 mRNA (PMID 34876320)
- [sodium arsenate co-treated with sodium arsenite co-treated with monomethylarsonic acid co-treated with Cacodylic Acid] results in decreased expression of ZFHX2 mRNA (PMID 34876320)
- [sodium arsenate co-treated with sodium arsenite co-treated with monomethylarsonic acid co-treated with Cacodylic Acid] results in increased expression of ZFP433 mRNA (PMID 34876320)
- [sodium arsenate co-treated with sodium arsenite co-treated with monomethylarsonic acid co-treated with Cacodylic Acid] results in increased expression of ZFP503 mRNA (PMID 34876320)
- [sodium arsenate co-treated with sodium arsenite co-treated with monomethylarsonic acid co-treated with Cacodylic Acid] results in decreased expression of ZFP607B mRNA (PMID 34876320)
- [sodium arsenate co-treated with sodium arsenite co-treated with monomethylarsonic acid co-treated with Cacodylic Acid] results in decreased expression of ZFP773 mRNA (PMID 34876320)
- [sodium arsenate co-treated with sodium arsenite co-treated with monomethylarsonic acid co-treated with Cacodylic Acid] results in increased expression of ZFP831 mRNA (PMID 34876320)
- [sodium arsenate co-treated with sodium arsenite co-treated with monomethylarsonic acid co-treated with Cacodylic Acid] results in increased expression of ZFP92 mRNA (PMID 34876320)
- [sodium arsenate co-treated with sodium arsenite co-treated with monomethylarsonic acid co-treated with Cacodylic Acid] results in decreased expression of ZFP950 mRNA (PMID 34876320)
- [sodium arsenate co-treated with sodium arsenite co-treated with monomethylarsonic acid co-treated with Cacodylic Acid] results in increased expression of ZFP993 mRNA (PMID 34876320)
- [sodium arsenate co-treated with sodium arsenite co-treated with monomethylarsonic acid co-treated with Cacodylic Acid] results in increased expression of ZMAT4 mRNA (PMID 34876320)

Effects on cell and tissue processes:
- Cacodylic Acid results in increased cell population proliferation, in Lung, Epithelial Cells (PMID 32052077)
- [[Methionine results in increased cellular response to arsenite(3-)] which results in increased methylation of Arsenites] which results in decreased abundance of Cacodylic Acid, in Brain (PMID 21560223)
- [[Methionine results in increased cellular response to arsenite(3-)] which results in increased methylation of Arsenites] which results in increased abundance of Cacodylic Acid, in Liver (PMID 21560223)
- Cacodylic Acid results in increased histone H3-K9 trimethylation, in Lung (PMID 32052077)
- [APOE protein affects the susceptibility to Cacodylic Acid] which results in increased reactive oxygen species biosynthetic process, in Sinus of Valsalva (PMID 28728140)
- [APOE protein affects the susceptibility to Cacodylic Acid] which results in increased reactive oxygen species biosynthetic process, in Bone Marrow, Macrophages, Cells, Cultured (PMID 28728140)
- [APOE protein affects the susceptibility to Cacodylic Acid] which results in increased reactive oxygen species biosynthetic process, in Aorta, Thoracic, Myocytes, Smooth Muscle, Cells, Cultured (PMID 28728140)
- AS3MT protein affects the reaction [[APOE protein affects the susceptibility to Cacodylic Acid] which results in increased reactive oxygen species biosynthetic process], in Sinus of Valsalva (PMID 28728140)
- AS3MT protein affects the reaction [[APOE protein affects the susceptibility to Cacodylic Acid] which results in increased reactive oxygen species biosynthetic process], in Bone Marrow, Macrophages, Cells, Cultured (PMID 28728140)
- AS3MT protein affects the reaction [[APOE protein affects the susceptibility to Cacodylic Acid] which results in increased reactive oxygen species biosynthetic process], in Aorta, Thoracic, Myocytes, Smooth Muscle, Cells, Cultured (PMID 28728140)
- Acetylcysteine inhibits the reaction [[Cacodylic Acid affects reactive oxygen species metabolic process] which results in increased abundance of Reactive Oxygen Species], in Leydig Cells, Cell Line, Tumor, Intracellular Space (PMID 36000705)
- Cacodylic Acid affects reactive oxygen species metabolic process, in Leydig Cells, Cell Line, Tumor, Intracellular Space (PMID 36000705)
- [Cacodylic Acid affects reactive oxygen species metabolic process] which results in increased abundance of Reactive Oxygen Species, in Leydig Cells, Cell Line, Tumor, Intracellular Space (PMID 36000705)
- Cacodylic Acid results in increased release of cytochrome c from mitochondria, in Leydig Cells, Cell Line, Tumor, Mitochondria (PMID 36000705)
- [[sodium arsenite results in increased abundance of Arsenic] which results in increased response to arsenic-containing substance] which results in increased abundance of Cacodylic Acid, in Urine (PMID 30889423)
